Organism: Rickettsia africae (strain ESF-5)

Sub-pathway: 7,8-dihydroneopterin triphosphate from GTP
Step 1 of 1: GTP cyclohydrolase 1, gene folE (RAF_ORF0489), UniProt C3PNA0, EC 3.5.4.16
  GTP + H2O = 7,8-dihydroneopterin 3'-triphosphate + formate + H(+) [RHEA:17473]
  Evidence for the pathway: by sequence model

Pathway: 7,8-dihydroneopterin triphosphate biosynthesis (cofactor biosynthesis) in Rickettsia africae (strain ESF-5).
